4-carboxy-4-hydroxy-2-oxoadipate oxaloacetate-lyase (pyruvate-forming)
KEGG reaction R00350

## Equation
4-Carboxy-4-hydroxy-2-oxoadipate <=> Oxaloacetate + Pyruvate

## Compounds
  Pyruvate (C00022, C3H4O3)
  Oxaloacetate (C00036, C4H4O5)
  4-Carboxy-4-hydroxy-2-oxoadipate (C04115, C7H8O8)

## Substrate-product pairs
  Oxaloacetate / 4-Carboxy-4-hydroxy-2-oxoadipate (RC00067)
  Pyruvate / 4-Carboxy-4-hydroxy-2-oxoadipate (RC00502)

## Pathways
  Benzoate degradation (map00362)
  Metabolic pathways (map01100)
  Microbial metabolism in diverse environments (map01120)

## Enzymes
  4-hydroxy-4-methyl-2-oxoglutarate aldolase (EC 4.1.3.17)

## Orthologs
  4-hydroxy-4-methyl-2-oxoglutarate aldolase (ligK, galC, K10218)

## Cross-references
  RHEA: 28938
